# Two pore calcium channel protein 1 (gene TPCN1, UniProt Q9ULQ1, HMDBP08068, locus 12q24.13); also called Voltage-dependent calcium channel protein TPC1

Organism: Homo sapiens
Location: Membrane; Multi-pass membrane protein (Potential)
General function: Involved in ion channel activity
Specific function: May function as one of the major voltage-gated Ca(2+) channel (VDCC) across the plasma membrane
Domains: Ion_trans (PF00520)

## Associated metabolites
Calcium

## Gene Ontology
Component: membrane; cell part
Function: transporter activity; transmembrane transporter activity; substrate-specific transmembrane transporter activity; ion transmembrane transporter activity; ion channel activity
Process: transport; transmembrane transport; establishment of localization; ion transport

## References
PMID 14702039, PMID 15489334, PMID 12168954, PMID 10574461